L-methionine biosynthesis via de novo pathway in Shewanella piezotolerans (strain WP3 / JCM 13877)

Class: Amino-acid biosynthesis

Sub-pathway: O-succinyl-L-homoserine from L-homoserine
Step 1 of 1: Homoserine O-succinyltransferase, gene metAS (swp_3392), UniProt B8CRT5, EC 2.3.1.46
  L-homoserine + succinyl-CoA = O-succinyl-L-homoserine + CoA [RHEA:22008]
  Location: Cytoplasm
  Evidence for the pathway: by sequence model
